# Octaprenyl-diphosphate synthase (ispB, b3187, UniProt P0AD57); also called Octaprenyl pyrophosphate synthase, OPP synthase

Organism: Escherichia coli K-12 MG1655
EC: 2.5.1.90
General function: Involved in isoprenoid biosynthetic process
Specific function: Supplies octaprenyl diphosphate, the precursor for the side chain of the isoprenoid quinones ubiquinone and menaquinone

## Reactions
Farnesyl pyrophosphate + 5 Isopentenyl pyrophosphate => 5 Pyrophosphate + Octaprenyl diphosphate

## Pathways
Secondary Metabolites: Ubiquinol biosynthesis (PW000981); Secondary Metabolites: Ubiquinol biosynthesis 2 (PW002036); Secondary metabolites: methylerythritol phosphate and polyisoprenoid biosynthesis (PW000958); Terpenoid backbone biosynthesis (ec00900)

## Metabolites
Farnesyl pyrophosphate; Isopentenyl pyrophosphate; Octaprenyl diphosphate; Pyrophosphate

## Gene Ontology
Process: cellular lipid metabolic process; isoprenoid biosynthetic process; isoprenoid metabolic process; lipid metabolic process; metabolic process; primary metabolic process

## References
PMID 8037730, PMID 9278503, PMID 2670911, PMID 16738553, PMID 8312607